Organism: Mycobacterium avium (strain 104)

Sub-pathway: pyridoxal 5'-phosphate from pyridoxamine 5'-phosphate
Step 1 of 1: Pyridoxine/pyridoxamine 5'-phosphate oxidase, gene pdxH (MAV_1017), UniProt A0QBI8, EC 1.4.3.5
  pyridoxamine 5'-phosphate + O2 + H2O = pyridoxal 5'-phosphate + H2O2 + NH4(+) [RHEA:15817]
  pyridoxine 5'-phosphate + O2 = pyridoxal 5'-phosphate + H2O2 [RHEA:15149]
  Cofactors: FMN
  Function: Catalyzes the oxidation of either pyridoxine 5'-phosphate (PNP) or pyridoxamine 5'-phosphate (PMP) into pyridoxal 5'-phosphate (PLP).
  Evidence for the pathway: by sequence model

Sub-pathway: pyridoxal 5'-phosphate from pyridoxine 5'-phosphate
Step 1 of 1: Pyridoxine/pyridoxamine 5'-phosphate oxidase, gene pdxH (MAV_1017), UniProt A0QBI8, EC 1.4.3.5
  pyridoxamine 5'-phosphate + O2 + H2O = pyridoxal 5'-phosphate + H2O2 + NH4(+) [RHEA:15817]
  pyridoxine 5'-phosphate + O2 = pyridoxal 5'-phosphate + H2O2 [RHEA:15149]
  Cofactors: FMN
  Function: Catalyzes the oxidation of either pyridoxine 5'-phosphate (PNP) or pyridoxamine 5'-phosphate (PMP) into pyridoxal 5'-phosphate (PLP).
  Evidence for the pathway: by sequence model

Pathway: pyridoxal 5'-phosphate salvage (cofactor metabolism) in Mycobacterium avium (strain 104).
